MNXR119315: sinapoyl glucose:glucarate sinapoyltransferase

Reaction: 1-O-(trans-sinapoyl)-beta-D-glucose (MNXM1106720) + D-glucarate (MNXM1107695) = D-glucose (MNXM1364061) + 2-O-[(E)-sinapoyl]-D-glucarate (MNXM5479)
Mass and charge balanced.
Compounds:
- 1-O-(trans-sinapoyl)-beta-D-glucose (MNXM1106720; chebi:16546), C17H22O10, charge 0, SMILES COC1=CC(/C=C/C(=O)O[C@@H]2O[C@H](CO)[C@@H](O)[C@H](O)[C@H]2O)=CC(OC)=C1O
- D-glucarate (MNXM1107695; chebi:30612), C6H8O8, charge -2, SMILES O=C([O-])[C@@H](O)[C@@H](O)[C@H](O)[C@@H](O)C(=O)[O-]
- D-glucose (MNXM1364061; chebi:4167), C6H12O6, charge 0, SMILES OC[C@H]1OC(O)[C@H](O)[C@@H](O)[C@@H]1O
- 2-O-[(E)-sinapoyl]-D-glucarate (MNXM5479; chebi:58793), C17H18O12, charge -2, SMILES COC1=CC(/C=C/C(=O)O[C@@H](C(=O)[O-])[C@@H](O)[C@H](O)[C@H](O)C(=O)[O-])=CC(OC)=C1O
EC numbers: 2.3.1

The same reaction in each source database:
- MetaCyc RXN-15361 (sinapoyl glucose:glucarate sinapoyltransferase): 1-O-sinapoyl-beta-D-glucose + D-glucarate => 2-O-sinapoyl-D-glucarate + D-glucopyranose
- ModelSEED rxn41656 (sinapoyl glucose:glucarate sinapoyltransferase): Glucarate + 1-O-Sinapoyl-beta-D-glucose = D-Glucose + O-Sinapoylglucarate
